MNXR203284: reaction in the MetaNetX namespace

Reaction: S-adenosyl-L-homocysteine (MNXM1102167) + mescaline (MNXM12238) + H(+) (MNXM1) = S-adenosyl-L-methionine (MNXM1363767) + 3-hydroxy-4,5-dimethoxyphenethylamine (MNXM1411831)
Mass and charge balanced.
Compounds:
- S-adenosyl-L-homocysteine (MNXM1102167; chebi:57856), C14H20N6O5S, charge 0, SMILES NC1=NC=NC2=C1N=CN2[C@@H]1O[C@H](CSCC[C@H]([NH3+])C(=O)[O-])[C@@H](O)[C@H]1O
- mescaline (MNXM12238; chebi:231762), C11H18NO3, charge 1, SMILES COC1=CC(CC[NH3+])=CC(OC)=C1OC
- H(+) (MNXM1; mnx:PROTON), H, charge 1, SMILES [H+]
- S-adenosyl-L-methionine (MNXM1363767; chebi:59789), C15H23N6O5S, charge 1, SMILES C[S+](CC[C@H]([NH3+])C(=O)[O-])C[C@H]1O[C@@H](N2C=NC3=C2N=CN=C3N)[C@H](O)[C@@H]1O
- 3-hydroxy-4,5-dimethoxyphenethylamine (MNXM1411831; chebi:231769), C10H16NO3, charge 1, SMILES COC1=CC(CC[NH3+])=CC(O)=C1OC

The same reaction in each source database:
- Rhea 81055: 3-hydroxy-4,5-dimethoxyphenethylamine + S-adenosyl-L-methionine = mescaline + S-adenosyl-L-homocysteine + H(+)
